MNXR96753: Citrate transport mitochondrial

Reaction: (S)-malate (MNXM1107192) [side 1] + citrate (MNXM1107752) [side 2] = (S)-malate (MNXM1107192) [side 2] + citrate (MNXM1107752) [side 1]
Mass and charge balanced. Transport between compartments.
Compounds:
- (S)-malate (MNXM1107192; chebi:15589), C4H4O5, charge -2, SMILES O=C([O-])C[C@H](O)C(=O)[O-]
- citrate (MNXM1107752; chebi:16947), C6H5O7, charge -3, SMILES O=C([O-])CC(O)(CC(=O)[O-])C(=O)[O-]

The same reaction in each source database:
- BiGG CITtam (Citrate transport mitochondrial): L-Malate [cytosol] + Citrate [mitochondrion] = Citrate [cytosol] + L-Malate [mitochondrion]
- BiGG CITtap (Citratemalate antiport into peroxisome): Citrate [cytosol] + L-Malate [peroxisome] = L-Malate [cytosol] + Citrate [peroxisome]
- Rhea 72483: (S)-malate(in) + citrate(out) = (S)-malate(out) + citrate(in)
- ModelSEED rxn09779 (Tricarboxylate transport protein; CTP1_1; citrate/malate antiport): L-Malate [outside] + Citrate [inside] = L-Malate [inside] + Citrate [outside]
- ModelSEED rxn09862 (citrate/malate antiport into peroxisome; CITtap; Tricarboxylate transport protein; citrate/malate antiport): L-Malate [inside] + Citrate [outside] = L-Malate [outside] + Citrate [inside]
- VMH CITtam: Citrate [cytosol] + L-malate [mitochondrion] => Citrate [mitochondrion] + L-malate [cytosol]
